Organism: Aspergillus terreus (strain NIH 2624 / FGSC A1156)

Member: Probable mannosyl-oligosaccharide alpha-1,2-mannosidase 1B, gene mns1B, UniProt Q0D076, EC 3.2.1.113
  N(4)-(alpha-D-Man-(1->2)-alpha-D-Man-(1->2)-alpha-D-Man-(1->3)-[alpha-D-Man-(1->2)-alpha-D-Man-(1->3)-[alpha-D-Man-(1->2)-alpha-D-Man-(1->6)]-alpha-D-Man-(1->6)]-beta-D-Man-(1->4)-beta-D-GlcNAc-(1->4)-beta-D-GlcNAc)-L-asparaginyl-[protein] (N-glucan mannose isomer 9A1,2,3B1,2,3) + 4 H2O = N(4)-(alpha-D-Man-(1->3)-[alpha-D-Man-(1->3)-[alpha-D-Man-(1->6)]-alpha-D-Man-(1->6)]-beta-D-Man-(1->4)-beta-D-GlcNAc-(1->4)-beta-D-GlcNAc)-L-asparaginyl-[protein] (N-glucan mannose isomer 5A1,2) + 4 beta-D-mannose [RHEA:56008]
  N(4)-(alpha-D-Man-(1->2)-alpha-D-Man-(1->2)-alpha-D-Man-(1->3)-[alpha-D-Man-(1->3)-[alpha-D-Man-(1->2)-alpha-D-Man-(1->6)]-alpha-D-Man-(1->6)]-beta-D-Man-(1->4)-beta-D-GlcNAc-(1->4)-beta-D-GlcNAc)-L-asparaginyl-[protein] (N-glucan mannose isomer 8A1,2,3B1,3) + 3 H2O = N(4)-(alpha-D-Man-(1->3)-[alpha-D-Man-(1->3)-[alpha-D-Man-(1->6)]-alpha-D-Man-(1->6)]-beta-D-Man-(1->4)-beta-D-GlcNAc-(1->4)-beta-D-GlcNAc)-L-asparaginyl-[protein] (N-glucan mannose isomer 5A1,2) + 3 beta-D-mannose [RHEA:56028]
  Cofactors: Ca(2+), Mg(2+)
  Location: Cytoplasmic vesicle lumen
  Evidence for the pathway: by similarity

Pathway: protein glycosylation (protein modification) in Aspergillus terreus (strain NIH 2624 / FGSC A1156).
